Ligand: IL7
Organism: Homo sapiens
Protein name: Interleukin-7

Receptors in cell-cell communication lists:
IL7R (Interleukin-7 receptor subunit alpha): listed by Baccin 2019 (via LIANA), CellCall (via LIANA), CellTalkDB, ConnectomeDB2025, EMBRACE (via LIANA), Guide to Pharmacology (via LIANA), HPMR (via LIANA), Kirouac 2010 (via LIANA), LRdb, NicheNet v1, NicheNet v2, OmniPath ligrecextra, Pavlicev 2017, Qiao 2014, Ramilowski 2015, connectomeDB2020, iTALK; secreted ligand; literature supported; stimulation; cytokine; PMID 11858939, 7522165, 10390077, 19141282, 8266077, 20089933, 2317865, 1558969, 8409434, 8204885, 17145710, 8128231, 23331499
IL2RG (Cytokine receptor common subunit gamma): listed by Baccin 2019 (via LIANA), CellCall (via LIANA), CellTalkDB, ConnectomeDB2025, Guide to Pharmacology (via LIANA), HPMR (via LIANA), LRdb, NicheNet v1, NicheNet v2, OmniPath ligrecextra, Pavlicev 2017, Qiao 2014, Ramilowski 2015, connectomeDB2020, iTALK; secreted ligand; literature supported; stimulation; cytokine; PMID 11858939, 7522165, 9010926, 8128231, 8266077, 20089933, 11418623, 9371812, 17145710
IL2RG+IL7R: listed by CellChatDB (via LIANA), CellPhoneDB (via LIANA), Cellinker (via LIANA), ICELLNET (via LIANA), LIANA consensus, OmniPath ligrecextra; PMID 10390077, 9010926, 7522165, 15546386, 11858939
IL7R+IL2RG: listed by CellChatDB v2, CellPhoneDB v5, ICELLNET v2; IL2 signalling; secreted signaling; KEGG: hsa04060; Signaling by Interleukin; ligand-receptor; Cytokine: type 1; PMID 15546386
DLK1 (Protein delta homolog 1): listed by Cellinker (via LIANA)